Pathway figure: VEGF signaling pathways and their role in the pathogenesis of MPE
Paper: The role of VEGF in the diagnosis and treatment of malignant pleural effusion in patients with non-small cell lung cancer. Yao Chen, et al. Mol Med Rep. 2018 Jun;17(6):8019-8030. PMC5983970, Figure 2

Caption: VEGF signaling pathways and their role in the pathogenesis of MPE. VEGF increases vascular permeability and promotes tumor angiogenesis by binding to one of its three receptors VEGFR1, −2 and −3 on vascular endothelial cells. Upon activation, the VEGFR undergoes phosphorylation and subsequently activates cell type-dependent signaling cascades, including PLC, PI3K, NOS and MAPKs. Many factors of the local tumor environment may contribute to the induction of VEGF expression in tumor cells, including the occurrence of hypoxia and presence of various growth factors (e.g., VEGF and IL-6). Hypoxia can activate hypoxia-associated transcription factors, including HIF-1, resulting in transcription of the VEGF gene. Through its role in regulation of vascular permeability and angiogenesis, VEGF serves a central role in the accumulation of pleural effusion in tumor patients. HIF-1, hypoxia-inducible factor-1; IL, interleukin; JNK, c-jun NH2-terminal kinase; MAPKs, mitogen-activated protein kinases; MPE, malignant pleural effusion; NOS, nitric oxide synthases; PAS, pathway activation signature; PI3K, phosphoinositide 3-kinase; PKC, protein kinase C; PLC, phosphoinositide phospholipase C; VEGF, vascular endothelial growth factor; VEGFR, VEGF receptor.
